MNXR149669: reaction in the MetaNetX namespace

Reaction: Tropine = Calystegin A3
Not balanced or not checked.
Compounds:
- Tropine (MNXM733340; keggC:C00729), C8H15NO, charge 0, SMILES CN1C2CCC1CC(O)C2
- Calystegin A3 (MNXM740768; chebi:3336), C7H13NO3, charge 0, SMILES O[C@@H]1CC2CCC(O)(N2)[C@@H]1O

The same reaction in each source database:
- KEGG R06737: Pseudotropine <=> Calystegin A3
